# receptor regulator
Organism: Homo sapiens
Source: OmniPath, functional category of intercellular communication

Members (54):
, AGRN, APCDD1, BAMBI, BOC, CD177, CD59, CDON, ENG, ENPP1, GAS1, GPC1, GPC2, GPC3, GPC4, GPC5, GPC6, HHIP, IL17RD, KL, KLB, LRP2, LY6E, LY6G6F, LY6H, LYNX1, LYPD1, LYPD6, LYPD6B, NGFR, NRP1, NRP2, PATE4, PSCA, PTPRB, PTPRF, RAMP1, RAMP3, RNF43, ROR1, ROR2, RTP1, RTP2, RTP3, RTP4, RTP5, RYK, SDC1, SDC2, SDC3
SDC4, SLURP2, TIE1, ZNRF3